Organism: Homo sapiens
Source: TRRUST v2
Content: regulatory links found by sentence-based text mining and checked by hand

Activated targets (6):
- ABCC2 (ATP binding cassette subfamily C member 2): PMID 15185298
- CXCL10 (C-X-C motif chemokine ligand 10): PMID 18691624, 24257594
- IFNA1 (interferon alpha 1): PMID 12242290, 15331713
- IFNB1 (interferon beta 1): PMID 12077266, 17496231, 23096996, 10848607, 15955070, 16125763, 17079305, 19541850, 20048166, 20453844, 20483755
- MAVS (mitochondrial antiviral signaling protein): PMID 18207245
- SOCS2 (suppressor of cytokine signaling 2): PMID 22291912

Repressed targets (1):
- PURA (purine rich element binding protein A): PMID 21062477

Targets, direction not stated (8):
- CCL2 (C-C motif chemokine ligand 2): PMID 20483755
- CCL5 (C-C motif chemokine ligand 5): PMID 10385645, 20483755
- IFNL1 (interferon lambda 1): PMID 17785777
- IRF5 (interferon regulatory factor 5): PMID 20483755
- IRF7 (interferon regulatory factor 7): PMID 20483755
- TLR3 (toll like receptor 3): PMID 22208359
- TLR4 (toll like receptor 4): PMID 22208359
- TNPO1 (transportin 1): PMID 20483755

Transcription factor: IRF3 (interferon regulatory factor 3)
